KDM5B: pathway-derived functional interactions
Reactome functional interaction network. Organism: Homo sapiens.

- KDM5B acts on [catalysis] H3-3A, H3C1, H3C15.
- KDM5B inhibits (-) and is acted on by [activation, expression control, inhibition] TFAP2A.
- KDM5B is acted on by [expression control, same complex, shared input] MYC, TFAP2C.
- KDM5B is acted on by [expression control] CEBPB, CHD2, EP300, FOS, FOSL2, FOXA1, FOXA2, HDAC2, HEY1, HNF4A, HNF4G, JUN, JUND, RAD21, RFX5, RXRA, SMARCC1, SP1, TCF7L2.